MNXR149350: ATP:deoxynucleoside 5'-phosphotransferase

Reaction: ATP + 2-Deoxy-D-ribosyl-base = ADP + a 2'-deoxyribonucleoside 5'-phosphate
Not balanced or not checked.
Compounds:
- ATP (MNXM3; chebi:30616), C10H12N5O13P3, charge -4, SMILES NC1=NC=NC2=C1N=CN2[C@@H]1O[C@H](COP(=O)([O-])OP(=O)([O-])OP(=O)([O-])[O-])[C@@H](O)[C@H]1O
- 2-Deoxy-D-ribosyl-base (MNXM734514; seedM:cpd02055)
- ADP (MNXM40333; chebi:456216), C10H12N5O10P2, charge -3, SMILES NC1=NC=NC2=C1N=CN2[C@@H]1O[C@H](COP(=O)([O-])OP(=O)([O-])[O-])[C@@H](O)[C@H]1O
- a 2'-deoxyribonucleoside 5'-phosphate (MNXM6057; chebi:65317), C5H8O6P*, charge -2, SMILES [*][C@H]1C[C@H](O)[C@@H](COP(=O)([O-])[O-])O1

The same reaction in each source database:
- ModelSEED rxn14218 (ATP:deoxynucleoside 5'-phosphotransferase): ATP + 2-Deoxy-D-ribosyl-base = ADP + H+ + Deoxynucleoside 5'-phosphate
